Regulon: DasR regulon
Organism: Propionibacterium acnes KPA171202
Source: RegPrecise 3
Regulator type: Transcription factor
Regulation mode: repressor
Size: 4 genes in 3 operons
Method: comparative genomics reconstruction; positions are relative to the first gene's start codon
Biological process: N-acetylglucosamine utilization
Effector: Glucosamine-6-phosphate
Regulator family: GntR/Others
Regulator locus tag: PPA0676
Regulog: DasR - Frankineae/Propionibacterineae/Pseudonocardiaceae

Regulated operons:
- nagE. Site: AGTGGTCCATACCACC at -51 (score 4.9). Genes: nagE (PPA0675): PTS system, N-acetylglucosamine-specific IIB component (EC 2.7.1.69) / PTS system, N-acetylglucosamine-specific IIC component (EC 2.7.1.69).
- nagF. Site: AGTTGTCTGGACCACT at -89 (score 4.8). Genes: nagF (PPA0678): PTS system N-acetylglucosamine-specific EIIB component.
- dasR-nagF. Site: GGTGGTATGGACCACT at -140 (score 4.9). Genes: dasR (PPA0676): Transcriptional regulator of N-Acetylglucosamine utilization, GntR family; nagF (PPA0677): PTS system N-acetylglucosamine-specific EIIB component.
